EC 3.4.11.10: bacterial leucyl aminopeptidase

Reaction catalysed:
- Release of an N-terminal amino acid, preferentially leucine, but not glutamic or aspartic acids
Other names: Aeromonas proteolytica aminopeptidase
Comments:
- Similar aminopeptidases were isolated from Escherichia coli and Staphylococcus thermophilus.
- Belongs to peptidase families M17 and M28.
Class: Hydrolases (EC 3.-.-.-) > Acting on peptide bonds (peptidases) (EC 3.4.-.-) > Aminopeptidases (EC 3.4.11.-)
Cofactors recorded on its proteins: Mn(2+) (416), Zn(2+) (2)

Swiss-Prot proteins (418 in 416 organisms):
- Acaryochloris marina (strain MBIC 11017): pepA (B0CCF6)
- Acidithiobacillus ferrooxidans (strain ATCC 23270 / DSM 14882 / CIP 104768 / NCIMB 8455) (Ferrobacillus ferrooxidans (strain ATCC 23270)): pepA (B7J5I9)
- Acidithiobacillus ferrooxidans (strain ATCC 53993 / BNL-5-31) (Leptospirillum ferrooxidans (ATCC 53993)): pepA (B5EKZ2)
- Acidobacterium capsulatum (strain ATCC 51196 / DSM 11244 / BCRC 80197 / JCM 7670 / NBRC 15755 / NCIMB 13165 / 161): pepA (C1F4B7)
- Acidovorax ebreus (strain TPSY) (Diaphorobacter sp. (strain TPSY)): pepA (B9MJ44)
- Acidovorax sp. (strain JS42): pepA (A1W776)
- Acinetobacter baumannii (strain AB0057): pepA (B7I309)
- Acinetobacter baumannii (strain AB307-0294): pepA (B7H1P9)
- Acinetobacter baumannii (strain ACICU): pepA (B2I1U0)
- Acinetobacter baumannii (strain ATCC 17978 / DSM 105126 / CIP 53.77 / LMG 1025 / NCDC KC755 / 5377): pepA (A3M1A8)
- Acinetobacter baumannii (strain AYE): pepA (B0VDC8)
- Acinetobacter baumannii (strain SDF): pepA (B0VMG3)
- Acinetobacter baylyi (strain ATCC 33305 / BD413 / ADP1): pepA (Q6FFD8)
- Actinobacillus pleuropneumoniae serotype 3 (strain JL03): pepA (B0BQ37)
- Actinobacillus pleuropneumoniae serotype 5b (strain L20): pepA (A3N1A7)
- Actinobacillus pleuropneumoniae serotype 7 (strain AP76): pepA (B3GXY6)
- Actinobacillus succinogenes (strain ATCC 55618 / DSM 22257 / CCUG 43843 / 130Z): pepA (A6VMX3)
- Aeromonas hydrophila subsp. hydrophila (strain ATCC 7966 / DSM 30187 / BCRC 13018 / CCUG 14551 / JCM 1027 / KCTC 2358 / NCIMB 9240 / NCTC 8049): pepA (A0KPF3)
- Aeromonas salmonicida (strain A449): pepA (A4SSA7)
- Aeropyrum pernix (strain ATCC 700893 / DSM 11879 / JCM 9820 / NBRC 100138 / K1): pepA (Q9Y935)
- Afipia carboxidovorans (strain ATCC 49405 / DSM 1227 / KCTC 32145 / OM5) (Oligotropha carboxidovorans): pepA (B6JGL8)
- Agrobacterium fabrum (strain C58 / ATCC 33970) (Agrobacterium tumefaciens (strain C58)): pepA (Q8UGC8)
- Albidiferax ferrireducens (strain ATCC BAA-621 / DSM 15236 / T118) (Rhodoferax ferrireducens): pepA (Q21WL3)
- Alcanivorax borkumensis (strain ATCC 700651 / DSM 11573 / NCIMB 13689 / SK2): pepA (Q0VSA5)
- Aliivibrio fischeri (strain ATCC 700601 / ES114) (Vibrio fischeri): pepA (Q5E7T8)
- Aliivibrio fischeri (strain MJ11) (Vibrio fischeri): pepA (B5F9Q6)
- Aliivibrio salmonicida (strain LFI1238) (Vibrio salmonicida (strain LFI1238)): pepA (B6EMT2)
- Alkalilimnicola ehrlichii (strain ATCC BAA-1101 / DSM 17681 / MLHE-1): pepA (Q0AB75)
- Alkaliphilus metalliredigens (strain QYMF): pepA (A6TWW9)
- Alkaliphilus oremlandii (strain OhILAs) (Clostridium oremlandii (strain OhILAs)): pepA (A8ML24)
- Aquifex aeolicus (strain VF5): pepA (O67868)
- Aromatoleum aromaticum (strain DSM 19018 / LMG 30748 / EbN1) (Azoarcus sp. (strain EbN1)): pepA (Q5NXM1)
- Azoarcus olearius: pepA (A1K9L5)
- Azotobacter vinelandii (strain DJ / ATCC BAA-1303): pepA (C1DPG2)
- Bacillus anthracis: pepA (Q81XS5)
- Bacillus anthracis (strain A0248): pepA (C3PDF7)
- Bacillus anthracis (strain CDC 684 / NRRL 3495): pepA (C3LC57)
- Bacillus cereus (strain 03BB102): pepA (C1EX85)
- Bacillus cereus (strain AH187): pepA (B7HUR5)
- Bacillus cereus (strain AH820): pepA (B7JDH9)
- Bacillus cereus (strain ATCC 10987 / NRS 248): pepA (Q72YG1)
- Bacillus cereus (strain ATCC 14579 / DSM 31 / CCUG 7414 / JCM 2152 / NBRC 15305 / NCIMB 9373 / NCTC 2599 / NRRL B-3711): pepA (Q816E3)
- Bacillus cereus (strain B4264): pepA (B7HBG1)
- Bacillus cereus (strain G9842): pepA (B7IMU0)
- Bacillus cereus (strain Q1): pepA (B9J3C5)
- Bacillus cereus (strain ZK / E33L): pepA (Q632E1)
- Bacillus cytotoxicus (strain DSM 22905 / CIP 110041 / 391-98 / NVH 391-98): pepA (A7GUC8)
- Bacillus licheniformis (strain ATCC 14580 / DSM 13 / JCM 2505 / CCUG 7422 / NBRC 12200 / NCIMB 9375 / NCTC 10341 / NRRL NRS-1264 / Gibson 46): pepA (Q65FE6)
- Bacillus mycoides (strain KBAB4) (Bacillus weihenstephanensis): pepA (A9VMY8)
- Bacillus pumilus (strain SAFR-032): pepA (A8FH04)
- Bacillus subtilis (strain 168): pepA (O32106), ywaD (P25152)
- Bacillus thuringiensis (strain Al Hakam): pepA (A0RKB5)
- Bacillus thuringiensis subsp. konkukian (strain 97-27): pepA (Q6HBY2)
- Bacillus velezensis (strain DSM 23117 / BGSC 10A6 / LMG 26770 / FZB42) (Bacillus amyloliquefaciens subsp. plantarum): pepA (A7Z8B5)
- Baumannia cicadellinicola subsp. Homalodisca coagulata: pepA (Q1LTH8)
- Bdellovibrio bacteriovorus (strain ATCC 15356 / DSM 50701 / NCIMB 9529 / HD100): pepA (Q6MH10)
- Blochmanniella floridana: pepA (Q7VQT0)
- Bordetella avium (strain 197N): pepA (Q2KWX0)
- Bordetella bronchiseptica (strain ATCC BAA-588 / NCTC 13252 / RB50) (Alcaligenes bronchisepticus): pepA (Q7WD42)
- Bordetella parapertussis (strain 12822 / ATCC BAA-587 / NCTC 13253): pepA (Q7W5K6)
- Bordetella pertussis (strain Tohama I / ATCC BAA-589 / NCTC 13251): pepA (Q7VW48)
- Bordetella petrii (strain ATCC BAA-461 / DSM 12804 / CCUG 43448 / CIP 107267 / Se-1111R): pepA (A9IIK3)
- Bradyrhizobium diazoefficiens (strain JCM 10833 / BCRC 13528 / IAM 13628 / NBRC 14792 / USDA 110): pepA (Q89MT4)
- Bradyrhizobium sp. (strain BTAi1 / ATCC BAA-1182): pepA (A5EIB4)
- Brucella anthropi (strain ATCC 49188 / DSM 6882 / CCUG 24695 / JCM 21032 / LMG 3331 / NBRC 15819 / NCTC 12168 / Alc 37) (Ochrobactrum anthropi): pepA (A6X259)
- Brucella melitensis biotype 1 (strain ATCC 23456 / CCUG 17765 / NCTC 10094 / 16M): pepA (Q8YG99)
- Brucella ovis (strain ATCC 25840 / 63/290 / NCTC 10512): pepA (A5VPM3)
- Brucella suis biovar 1 (strain 1330): pepA (Q8G1M4)
- Buchnera aphidicola subsp. Acyrthosiphon pisum (strain 5A): pepA (B8D9F2)
- Buchnera aphidicola subsp. Acyrthosiphon pisum (strain APS) (Acyrthosiphon pisum symbiotic bacterium): pepA (P57448)
- Buchnera aphidicola subsp. Acyrthosiphon pisum (strain Tuc7): pepA (B8D7Q4)
- Buchnera aphidicola subsp. Baizongia pistaciae (strain Bp): pepA (Q89AG2)
- Buchnera aphidicola subsp. Schizaphis graminum (strain Sg): pepA (Q8K9I0)
- Burkholderia ambifaria (strain ATCC BAA-244 / DSM 16087 / CCUG 44356 / LMG 19182 / AMMD) (Burkholderia cepacia (strain AMMD)): pepA (Q0BCQ2)
- Burkholderia ambifaria (strain MC40-6): pepA (B1YUW5)
- Burkholderia cenocepacia (strain ATCC BAA-245 / DSM 16553 / LMG 16656 / NCTC 13227 / J2315 / CF5610) (Burkholderia cepacia (strain J2315)): pepA (B4E8G9)
- Burkholderia cenocepacia (strain HI2424): pepA (A0K9N9)
- Burkholderia lata (strain ATCC 17760 / DSM 23089 / LMG 22485 / NCIMB 9086 / R18194 / 383): pepA (Q39DS5)
- Burkholderia mallei (strain ATCC 23344): pepA (Q62LH2)
- Burkholderia mallei (strain NCTC 10229): pepA (A2SAC2)
- Burkholderia mallei (strain NCTC 10247): pepA (A3MLR1)
- Burkholderia mallei (strain SAVP1): pepA (A1V5Z5)
- Burkholderia multivorans (strain ATCC 17616 / 249): pepA (A9AHG9)
- Burkholderia orbicola (strain AU 1054): pepA (Q1BUE7)
- Burkholderia orbicola (strain MC0-3): pepA (B1JWV2)
- Burkholderia pseudomallei (strain 1106a): pepA (A3NSI1)
- Burkholderia pseudomallei (strain 1710b): pepA (Q3JV16)
- Burkholderia pseudomallei (strain 668): pepA (A3N6U4)
- Burkholderia pseudomallei (strain K96243): pepA (Q63WC3)
- Burkholderia thailandensis (strain ATCC 700388 / DSM 13276 / CCUG 48851 / CIP 106301 / E264): pepA (Q2T0C0)
- Burkholderia vietnamiensis (strain G4 / LMG 22486) (Burkholderia cepacia (strain R1808)): pepA (A4JGZ2)
- Campylobacter jejuni subsp. jejuni serotype O:2 (strain ATCC 700819 / NCTC 11168): pepA (Q9PP04)
- Caulobacter vibrioides (strain ATCC 19089 / CIP 103742 / CB 15) (Caulobacter crescentus): pepA (Q9A7M9)
- Cenarchaeum symbiosum (strain A): pepA (A0RUA5)
- Cereibacter sphaeroides (strain ATCC 17025 / ATH 2.4.3) (Rhodobacter sphaeroides): pepA (A4WRK9)
- Chelativorans sp. (strain BNC1): pepA (Q11HH5)
- Chlamydia abortus (strain DSM 27085 / S26/3) (Chlamydophila abortus): pepA (Q5L681)
- Chlamydia caviae (strain ATCC VR-813 / DSM 19441 / 03DC25 / GPIC) (Chlamydophila caviae): pepA (Q823J9)
- Chlamydia felis (strain Fe/C-56) (Chlamydophila felis): pepA (Q254B9)
- Chlamydia muridarum (strain MoPn / Nigg): pepA (P38019)
- Chlamydia pneumoniae (Chlamydophila pneumoniae): pepA (Q9Z8F8)
- Chlamydia trachomatis serovar A (strain ATCC VR-571B / DSM 19440 / HAR-13): pepA (Q3KMX6)
- Chlamydia trachomatis serovar D (strain ATCC VR-885 / DSM 19411 / UW-3/Cx): pepA (O84049)
- Chlamydia trachomatis serovar L2 (strain ATCC VR-902B / DSM 19102 / 434/Bu): pepA (B0B9F3)
- Chlamydia trachomatis serovar L2b (strain UCH-1/proctitis): pepA (B0BB32)
- Chlorobaculum parvum (strain DSM 263 / NCIMB 8327) (Chlorobium vibrioforme subsp. thiosulfatophilum): pepA (B3QNM5)
- Chlorobaculum tepidum (strain ATCC 49652 / DSM 12025 / NBRC 103806 / TLS) (Chlorobium tepidum): pepA (Q8KD74)
- Chlorobium limicola (strain DSM 245 / NBRC 103803 / 6330): pepA (B3ED46)
- Chlorobium luteolum (strain DSM 273 / BCRC 81028 / 2530) (Pelodictyon luteolum): pepA (Q3B4B5)
- Chlorobium phaeobacteroides (strain DSM 266 / SMG 266 / 2430): pepA (A1BGN2)
- Chloroherpeton thalassium (strain ATCC 35110 / GB-78): pepA (B3QVE8)
- Chromobacterium violaceum (strain ATCC 12472 / DSM 30191 / JCM 1249 / CCUG 213 / NBRC 12614 / NCIMB 9131 / NCTC 9757 / MK): pepA (Q7NTY9)
- Chromohalobacter israelensis (strain ATCC BAA-138 / DSM 3043 / CIP 106854 / NCIMB 13768 / 1H11) (Chromohalobacter salexigens): pepA (Q1QTE5)
- Citrobacter koseri (strain ATCC BAA-895 / CDC 4225-83 / SGSC4696): pepA (A8AMA5)
- Clavibacter michiganensis subsp. michiganensis (strain NCPPB 382): pepA (A5CRI6)
- Clostridium perfringens (strain 13 / Type A): pepA (Q8XHI3)
- Clostridium perfringens (strain SM101 / Type A): pepA (Q0SQ50)
- Clostridium tetani (strain Massachusetts / E88): pepA (Q893F8)
- Colwellia psychrerythraea (strain 34H / ATCC BAA-681) (Vibrio psychroerythus): pepA (Q488M4)
- Corynebacterium diphtheriae (strain ATCC 700971 / NCTC 13129 / Biotype gravis): pepA (Q6NG90)
- Corynebacterium efficiens (strain DSM 44549 / YS-314 / AJ 12310 / JCM 11189 / NBRC 100395): pepA (Q8FNP8)
- Corynebacterium glutamicum (strain ATCC 13032 / DSM 20300 / JCM 1318 / BCRC 11384 / CCUG 27702 / LMG 3730 / NBRC 12168 / NCIMB 10025 / NRRL B-2784 / 534): pepA (Q8NNJ4)
- Crocosphaera subtropica (strain ATCC 51142 / BH68) (Cyanothece sp. (strain ATCC 51142)): pepA (B1WR01)
- Cupriavidus metallidurans (strain ATCC 43123 / DSM 2839 / NBRC 102507 / CH34) (Ralstonia metallidurans): pepA (Q1LJJ6)
- Cupriavidus necator (strain ATCC 17699 / DSM 428 / KCTC 22496 / NCIMB 10442 / H16 / Stanier 337) (Ralstonia eutropha): pepA (Q0K7F5)
- Cupriavidus pinatubonensis (strain JMP 134 / LMG 1197) (Cupriavidus necator (strain JMP 134)): pepA (Q46XT9)
- Cupriavidus taiwanensis (strain DSM 17343 / BCRC 17206 / CCUG 44338 / CIP 107171 / LMG 19424 / R1) (Ralstonia taiwanensis (strain LMG 19424)): pepA (B3R663)
- Cutibacterium acnes (strain DSM 16379 / KPA171202) (Propionibacterium acnes): pepA (Q6A9W5)
- Cyanothece sp. (strain PCC 7425 / ATCC 29141): pepA (B8HTK3)
- Dechloromonas aromatica (strain RCB): pepA (Q47BG9)
- Desulforapulum autotrophicum (strain ATCC 43914 / DSM 3382 / VKM B-1955 / HRM2) (Desulfobacterium autotrophicum): pepA (C0QC86)
- Desulfotalea psychrophila (strain LSv54 / DSM 12343): pepA (Q6AJZ3)
- Desulfovibrio desulfuricans (strain ATCC 27774 / DSM 6949 / MB): pepA (B8J457)
- Dinoroseobacter shibae (strain DSM 16493 / NCIMB 14021 / DFL 12): pepA (A8LI79)
- Edwardsiella ictaluri (strain 93-146): pepA (C5BBY4)
- Ehrlichia ruminantium (strain Gardel): pepA (Q5FFZ5)
- Ehrlichia ruminantium (strain Welgevonden): pepA (Q5HAP2)
- Enterobacter sp. (strain 638): pepA (A4WF25)
- Erwinia tasmaniensis (strain DSM 17950 / CFBP 7177 / CIP 109463 / NCPPB 4357 / Et1/99): pepA (B2VL42)
- Escherichia coli (strain 55989 / EAEC): pepA (B7LCX0)
- Escherichia coli (strain ATCC 8739 / DSM 1576 / NBRC 3972 / NCIMB 8545 / WDCM 00012 / Crooks): pepA (B1ISB1)
- Escherichia coli (strain K12 / DH10B): pepA (B1XEN9)
- Escherichia coli (strain K12 / MC4100 / BW2952): pepA (C4ZRD1)
- Escherichia coli (strain K12): pepA (P68767)
- Escherichia coli (strain SE11): pepA (B6I2H3)
- Escherichia coli (strain SMS-3-5 / SECEC): pepA (B1LRE5)
- Escherichia coli (strain UTI89 / UPEC): pepA (Q1R2Z4)
- Escherichia coli O127:H6 (strain E2348/69 / EPEC): pepA (B7UQR7)
- Escherichia coli O139:H28 (strain E24377A / ETEC): pepA (A7ZVE0)
- Escherichia coli O157:H7: pepA (P68768)
- Escherichia coli O157:H7 (strain EC4115 / EHEC): pepA (B5Z3L7)
- Escherichia coli O17:K52:H18 (strain UMN026 / ExPEC): pepA (B7NGJ2)
- Escherichia coli O1:K1 / APEC: pepA (A1AJG3)
- Escherichia coli O45:K1 (strain S88 / ExPEC): pepA (B7MLR5)
- Escherichia coli O6:H1 (strain CFT073 / ATCC 700928 / UPEC): pepA (P68766)
- Escherichia coli O6:K15:H31 (strain 536 / UPEC): pepA (Q0T9D1)
- Escherichia coli O7:K1 (strain IAI39 / ExPEC): pepA (B7NUH4)
- Escherichia coli O8 (strain IAI1): pepA (B7M9L9)
- Escherichia coli O81 (strain ED1a): pepA (B7MSZ3)
- Escherichia coli O9:H4 (strain HS): pepA (A8A816)
- Escherichia fergusonii (strain ATCC 35469 / DSM 13698 / CCUG 18766 / IAM 14443 / JCM 21226 / LMG 7866 / NBRC 102419 / NCTC 12128 / CDC 0568-73): pepA (B7LMT2)
- Exiguobacterium artemiae (strain DSM 17290 / CCUG 55495 / CIP 109462 / JCM 13490 / 255-15) (Exiguobacterium sibiricum): pepA (B1YKV4)
- Fusobacterium nucleatum subsp. nucleatum (strain ATCC 25586 / DSM 15643 / BCRC 10681 / CIP 101130 / JCM 8532 / KCTC 2640 / LMG 13131 / VPI 4355): pepA (Q8RHT8)
- Geobacillus sp. (strain WCH70): pepA (C5D720)
- Geobacillus thermodenitrificans (strain NG80-2): pepA (A4ISE0)
- Geobacter sp. (strain M21): pepA (C6E543)
- Geobacter sulfurreducens (strain ATCC 51573 / DSM 12127 / PCA): pepA (Q74GB4)
- Geotalea uraniireducens (strain Rf4) (Geobacter uraniireducens): pepA (A5G9C7)
- Gillisella ampelina (strain ATCC BAA-846 / DSM 112012 / S4) (Agrobacterium vitis): pepA (B9JUW1)
- Glaesserella parasuis serovar 5 (strain SH0165) (Haemophilus parasuis): pepA (B8F6N9)
- Gloeobacter violaceus (strain ATCC 29082 / PCC 7421): pepA (Q7NHC6)
- Gloeothece citriformis (strain PCC 7424) (Cyanothece sp. (strain PCC 7424)): pepA (B7KCB0)
- Gluconobacter oxydans (strain 621H) (Gluconobacter suboxydans): pepA (Q5FU70)
- Haemophilus ducreyi (strain 35000HP / ATCC 700724): pepA (Q7VNH9)
- Haemophilus influenzae (strain 86-028NP): pepA (Q4QJN7)
- Haemophilus influenzae (strain ATCC 51907 / DSM 11121 / KW20 / Rd): pepA (P45334)
- Haemophilus influenzae (strain PittEE): pepA (A5UBH1)
- Haemophilus influenzae (strain PittGG): pepA (A5UFE2)
- Hahella chejuensis (strain KCTC 2396): pepA (Q2SKR0)
- Halorhodospira halophila (strain DSM 244 / SL1) (Ectothiorhodospira halophila (strain DSM 244 / SL1)): pepA (A1WUV1)
- Hamiltonella defensa subsp. Acyrthosiphon pisum (strain 5AT): pepA (C4K346)
- Helicobacter acinonychis (strain Sheeba): pepA (Q17W06)
- Helicobacter hepaticus (strain ATCC 51449 / 3B1): pepA (Q7VGF0)
- Helicobacter pylori (strain ATCC 700392 / 26695) (Campylobacter pylori): pepA (O25294)
- Helicobacter pylori (strain DSM 105292 / G27): pepA (B5Z6U1)
- Helicobacter pylori (strain HPAG1): pepA (Q1CTV6)
- Helicobacter pylori (strain J99 / ATCC 700824) (Campylobacter pylori J99): pepA (Q9ZLR1)
- Helicobacter pylori (strain P12): pepA (B6JLF2)
- Helicobacter pylori (strain Shi470): pepA (B2UTQ8)
- Herminiimonas arsenicoxydans: pepA (A4G7P5)
- Histophilus somni (strain 129Pt) (Haemophilus somnus): pepA (Q0I236)
- Histophilus somni (strain 2336) (Haemophilus somnus): pepA (B0UVX4)
- Hydrogenovibrio crunogenus (strain DSM 25203 / XCL-2) (Thiomicrospira crunogena): pepA (Q31ET3)
- Idiomarina loihiensis (strain ATCC BAA-735 / DSM 15497 / L2-TR): pepA (Q5QY05)
- Janthinobacterium sp. (strain Marseille) (Minibacterium massiliensis): pepA (A6T0V4)
- Klebsiella pneumoniae subsp. pneumoniae (strain ATCC 700721 / MGH 78578): pepA (A6THI2)
- Klebsiella variicola (strain 342) (Klebsiella pneumoniae): pepA (B5Y2T8)
- Koribacter versatilis (strain Ellin345): pepA (Q1IPU7)
- Legionella pneumophila (strain Corby): pepA (A5IAU5)
- Legionella pneumophila (strain Lens): pepA (Q5WTG8)
- Legionella pneumophila (strain Paris): pepA (Q5X1Q9)
- Leifsonia xyli subsp. xyli (strain CTCB07): pepA (Q6AFG2)
- Leptospira interrogans serogroup Icterohaemorrhagiae serovar Lai (strain 56601): pepA (Q8F0Q1)
- Leptospira interrogans serogroup Icterohaemorrhagiae serovar copenhageni (strain Fiocruz L1-130): pepA (Q72UC6)
- Mannheimia succiniciproducens (strain KCTC 0769BP / MBEL55E): pepA (Q65SA3)
- Mesorhizobium japonicum (strain LMG 29417 / CECT 9101 / MAFF 303099) (Mesorhizobium loti (strain MAFF 303099)): pepA (Q984S1)
- Metamycoplasma salivarium (Mycoplasma salivarium): pepA (P47707)
- Methylibium petroleiphilum (strain ATCC BAA-1232 / LMG 22953 / PM1): pepA (A2SH61)
- Methylobacillus flagellatus (strain ATCC 51484 / DSM 6875 / VKM B-1610 / KT): pepA (Q1H4U4)
- Methylobacterium radiotolerans (strain ATCC 27329 / DSM 1819 / JCM 2831 / NBRC 15690 / NCIMB 10815 / 0-1): pepA (B1LVC3)
- Methylococcus capsulatus (strain ATCC 33009 / NCIMB 11132 / Bath): pepA (Q606B9)
- Methylorubrum extorquens (strain CM4 / NCIMB 13688) (Methylobacterium extorquens): pepA (B7KYK4)
- Methylorubrum extorquens (strain PA1) (Methylobacterium extorquens): pepA (A9VXD6)
- Methylorubrum populi (strain ATCC BAA-705 / NCIMB 13946 / BJ001) (Methylobacterium populi): pepA (B1ZAK8)
- Micrococcus luteus (strain ATCC 4698 / DSM 20030 / JCM 1464 / CCM 169 / CCUG 5858 / IAM 1056 / NBRC 3333 / NCIMB 9278 / NCTC 2665 / VKM Ac-2230) (Micrococcus lysodeikticus): pepA (C5CCM4)
- Microcystis aeruginosa (strain NIES-843 / IAM M-2473): pepA (B0JL23)
- Mycobacterium bovis (strain ATCC BAA-935 / AF2122/97): pepA (Q7VEN5)
- Mycobacterium bovis (strain BCG / Pasteur 1173P2): pepA (A1KKQ5)
- Mycobacterium bovis (strain BCG / Tokyo 172 / ATCC 35737 / TMC 1019): pepA (C1AQC8)
- Mycobacterium leprae (strain TN): pepA (O32956)
- Mycobacterium marinum (strain ATCC BAA-535 / M): pepA (B2HGY2)
- Mycobacterium sp. (strain JLS): pepA (A3Q1S2)
- Mycobacterium sp. (strain KMS): pepA (A1UIA8)
- Mycobacterium sp. (strain MCS): pepA (Q1B6R7)
- Mycobacterium tuberculosis (strain ATCC 25177 / H37Ra): pepA (A5U4P1)
- Mycobacterium tuberculosis (strain ATCC 25618 / H37Rv): pepA (P9WHT3)
- Mycobacterium tuberculosis (strain CDC 1551 / Oshkosh): pepA (P9WHT2)
- Mycobacterium ulcerans (strain Agy99): pepA (A0PTP9)
- Mycolicibacterium paratuberculosis (strain ATCC BAA-968 / K-10) (Mycobacterium paratuberculosis): pepA (Q73YK2)
- Mycoplasmoides genitalium (strain ATCC 33530 / DSM 19775 / NCTC 10195 / G37) (Mycoplasma genitalium): pepA (P47631)
- Mycoplasmoides pneumoniae (strain ATCC 29342 / M129 / Subtype 1) (Mycoplasma pneumoniae): pepA (P75206)
- Neisseria meningitidis serogroup A / serotype 4A (strain DSM 15465 / Z2491): pepA (Q9JTI8)
- Nitratidesulfovibrio vulgaris (strain ATCC 29579 / DSM 644 / CCUG 34227 / NCIMB 8303 / VKM B-1760 / Hildenborough) (Desulfovibrio vulgaris): pepA (Q72F03)
- Nitrobacter hamburgensis (strain DSM 10229 / NCIMB 13809 / X14): pepA (Q1QKW6)
- Nitrobacter winogradskyi (strain ATCC 25391 / DSM 10237 / CIP 104748 / NCIMB 11846 / Nb-255): pepA (Q3SS04)
- Nitrosococcus oceani (strain ATCC 19707 / BCRC 17464 / JCM 30415 / NCIMB 11848 / C-107): pepA (Q3JEC8)
- Nitrosomonas europaea (strain ATCC 19718 / CIP 103999 / KCTC 2705 / NBRC 14298): pepA (Q82X54)
- Nitrosomonas eutropha (strain DSM 101675 / C91 / Nm57): pepA (Q0AIF5)
- Nitrosospira multiformis (strain ATCC 25196 / NCIMB 11849 / C 71): pepA (Q2YB18)
- Nocardia farcinica (strain IFM 10152): pepA (Q5YZ53)
- Nostoc punctiforme (strain ATCC 29133 / PCC 73102): pepA (B2J3G8)
- Nostoc sp. (strain PCC 7120 / SAG 25.82 / UTEX 2576): pepA (Q8Z064)
- Oleidesulfovibrio alaskensis (strain ATCC BAA-1058 / DSM 17464 / G20) (Desulfovibrio alaskensis): pepA (Q315M7)
- Paraburkholderia phymatum (strain DSM 17167 / CIP 108236 / LMG 21445 / STM815) (Burkholderia phymatum): pepA (B2JET5)
- Paraburkholderia phytofirmans (strain DSM 17436 / LMG 22146 / PsJN) (Burkholderia phytofirmans): pepA (B2T146)
- Paraburkholderia xenovorans (strain LB400): pepA (Q143Y9)
- Parasynechococcus marenigrum (strain WH8102): pepA (Q7U8Q1)
- Pasteurella multocida (strain Pm70): pepA (P57823)
- Pectobacterium atrosepticum (strain SCRI 1043 / ATCC BAA-672) (Erwinia carotovora subsp. atroseptica): pepA (Q6DA52)
- Pectobacterium carotovorum subsp. carotovorum (strain PC1): pepA (C6DJN2)
- Persephonella marina (strain DSM 14350 / EX-H1): pepA (C0QSL9)
- Photobacterium profundum (strain SS9): pepA (Q6LUW0)
- Photorhabdus laumondii subsp. laumondii (strain DSM 15139 / CIP 105565 / TT01) (Photorhabdus luminescens subsp. laumondii): pepA (Q7MZ27)
- Phytoplasma australiense: pepA (B1V932)
- Phytoplasma mali (strain AT): pepA (B3R0N4)
- Picosynechococcus sp. (strain ATCC 27264 / PCC 7002 / PR-6) (Agmenellum quadruplicatum): pepA (B1XK83)
- Polaromonas naphthalenivorans (strain CJ2): pepA (A1VP99)
- Polaromonas sp. (strain JS666 / ATCC BAA-500): pepA (Q12AW5)
- Prochlorococcus marinus (strain AS9601): pepA (A2BSQ4)
- Prochlorococcus marinus (strain MIT 9211): pepA (A9BBV5)
- Prochlorococcus marinus (strain MIT 9215): pepA (A8G6E3)
- Prochlorococcus marinus (strain MIT 9301): pepA (A3PEG6)
- Prochlorococcus marinus (strain MIT 9312): pepA (Q319F5)
- Prochlorococcus marinus (strain MIT 9313): pepA (Q7V5X8)
- Prochlorococcus marinus (strain SARG / CCMP1375 / SS120): pepA (Q7VAP4)
- Prochlorococcus marinus subsp. pastoris (strain CCMP1986 / NIES-2087 / MED4): pepA (Q7V0D4)
- Proteus mirabilis (strain HI4320): pepA (B4F2N1)
- Protochlamydia amoebophila (strain UWE25): pepA (Q6MC72)
- Pseudoalteromonas atlantica (strain T6c / ATCC BAA-1087): pepA (Q15PX4)
- Pseudomonas aeruginosa (strain ATCC 15692 / DSM 22644 / CIP 104116 / JCM 14847 / LMG 12228 / 1C / PRS 101 / PAO1): pepA (O68822)
- Pseudomonas aeruginosa (strain LESB58): pepA (B7UVT6)
- Pseudomonas aeruginosa (strain UCBPP-PA14): pepA (Q02RY8)
- Pseudomonas entomophila (strain DSM 28517 / CCUG 61470 / CECT 7985 / L48): pepA (Q1I5F9)
- Pseudomonas fluorescens (strain Pf0-1): pepA (Q3KHM4)
- Pseudomonas fluorescens (strain SBW25): pepA (C3K6G5)
- Pseudomonas paraeruginosa (strain DSM 24068 / PA7) (Pseudomonas aeruginosa (strain PA7)): pepA (A6V0T2)
- Pseudomonas putida (Arthrobacter siderocapsulatus): pepA (O86436)
- Pseudomonas putida (strain ATCC 47054 / DSM 6125 / CFBP 8728 / NCIMB 11950 / KT2440): pepA (Q88P73)
- Pseudomonas putida (strain ATCC 700007 / DSM 6899 / JCM 31910 / BCRC 17059 / LMG 24140 / F1): pepA (A5VZ69)
- Pseudomonas putida (strain GB-1): pepA (B0KQK8)
- Pseudomonas putida (strain W619): pepA (B1JBA9)
- Pseudomonas syringae pv. syringae (strain B728a): pepA (Q4ZXH7)
- Pseudomonas syringae pv. tomato (strain ATCC BAA-871 / DC3000): pepA (Q887M0)
- Psychromonas ingrahamii (strain DSM 17664 / CCUG 51855 / 37): pepA (A1SRZ1)
- Ralstonia nicotianae (strain ATCC BAA-1114 / GMI1000) (Ralstonia solanacearum): pepA (Q8XWQ8)
- Ralstonia pickettii (strain 12J): pepA (B2UAK8)
- Rhizobium etli (strain ATCC 51251 / DSM 11541 / JCM 21823 / NBRC 15573 / CFN 42): pepA (Q2KA77)
- Rhizobium etli (strain CIAT 652): pepA (B3PUV3)
- Rhizobium johnstonii (strain DSM 114642 / LMG 32736 / 3841) (Rhizobium leguminosarum bv. viciae): pepA (Q1MIZ4)
- Rhizobium leguminosarum bv. trifolii (strain WSM2304): pepA (B5ZWY7)
- Rhizobium meliloti (strain 1021) (Ensifer meliloti) (Sinorhizobium meliloti): pepA (Q92QY7)
- Rhizobium rhizogenes (strain K84 / ATCC BAA-868) (Agrobacterium radiobacter): pepA (B9JCD8)
- Rhodococcus erythropolis (strain PR4 / NBRC 100887): pepA (C1A138)
- Rhodococcus jostii (strain RHA1): pepA (Q0SHL0)
- Rhodococcus opacus (strain B4): pepA (C1AUB5)
- Rhodopirellula baltica (strain DSM 10527 / NCIMB 13988 / SH1): pepA (Q7UJ62)
- Rhodopseudomonas palustris (strain ATCC BAA-98 / CGA009): pepA (Q6N5B9)
- Rhodopseudomonas palustris (strain BisA53): pepA (Q07LG0)
- Rhodopseudomonas palustris (strain BisB18): pepA (Q215R8)
- Rhodopseudomonas palustris (strain BisB5): pepA (Q135P8)
- Rhodopseudomonas palustris (strain HaA2): pepA (Q2IX74)
- Rhodopseudomonas palustris (strain TIE-1): pepA (B3Q9R8)
- Rickettsia africae (strain ESF-5): pepA (C3PMI0)
- Rickettsia bellii (strain OSU 85-389): pepA (A8GXC3)
- Rickettsia bellii (strain RML369-C): pepA (Q1RJN2)
- Rickettsia canadensis (strain McKiel): pepA (A8EXL1)
- Rickettsia conorii (strain ATCC VR-613 / Malish 7): pepA (Q92J85)
- Rickettsia felis (strain ATCC VR-1525 / URRWXCal2) (Rickettsia azadi): pepA (Q4UKD7)
- Rickettsia massiliae (strain Mtu5): pepA (A8F0Q0)
- Rickettsia peacockii (strain Rustic): pepA (C4K1N6)
- Rickettsia prowazekii (strain Madrid E): pepA (P27888)
- Rickettsia rickettsii (strain Iowa): pepA (B0BWB2)
- Rickettsia rickettsii (strain Sheila Smith): pepA (A8GQW7)
- Rickettsia typhi (strain ATCC VR-144 / Wilmington): pepA (Q68XM6)
- Rippkaea orientalis (strain PCC 8801 / RF-1) (Cyanothece sp. (strain PCC 8801)): pepA (B7K4A4)
- Roseiflexus castenholzii (strain DSM 13941 / HLO8): pepA (A7NG41)
- Saccharophagus degradans (strain 2-40 / ATCC 43961 / DSM 17024): pepA (Q21KZ5)
- Salmonella agona (strain SL483): pepA (B5F465)
- Salmonella arizonae (strain ATCC BAA-731 / CDC346-86 / RSK2980): pepA (A9MET9)
- Salmonella choleraesuis (strain SC-B67): pepA (Q57GC3)
- Salmonella dublin (strain CT_02021853): pepA (B5FSH0)
- Salmonella enteritidis PT4 (strain P125109): pepA (B5R1K2)
- Salmonella gallinarum (strain 287/91 / NCTC 13346): pepA (B5R9L5)
- Salmonella heidelberg (strain SL476): pepA (B4TG58)
- Salmonella newport (strain SL254): pepA (B4T3M4)
- Salmonella paratyphi A (strain AKU_12601): pepA (B5BKS6)
- Salmonella paratyphi A (strain ATCC 9150 / SARB42): pepA (Q5PJD4)
- Salmonella paratyphi B (strain ATCC BAA-1250 / SPB7): pepA (A9N680)
- Salmonella paratyphi C (strain RKS4594): pepA (C0Q7D6)
- Salmonella schwarzengrund (strain CVM19633): pepA (B4TTA0)
- Salmonella typhi: pepA (Q8Z116)
- Salmonella typhimurium (strain LT2 / SGSC1412 / ATCC 700720): pepA (Q8ZK29)
- Serratia proteamaculans (strain 568): pepA (A8G978)
- Shewanella denitrificans (strain OS217 / ATCC BAA-1090 / DSM 15013): pepA (Q12QW7)
- Shewanella frigidimarina (strain NCIMB 400): pepA (Q086N8)
- Shewanella loihica (strain ATCC BAA-1088 / PV-4): pepA (A3QBG2)
- Shewanella oneidensis (strain ATCC 700550 / JCM 31522 / CIP 106686 / LMG 19005 / NCIMB 14063 / MR-1): pepA1 (Q8EI85), pepA2 (Q8EH62)
- Shewanella piezotolerans (strain WP3 / JCM 13877): pepA (B8CU18)
- Shewanella sediminis (strain HAW-EB3): pepA (A8FS02)
- Shigella boydii serotype 18 (strain CDC 3083-94 / BS512): pepA (B2TYY4)
- Shigella boydii serotype 4 (strain Sb227): pepA (Q31TK2)
- Shigella dysenteriae serotype 1 (strain Sd197): pepA (Q328S1)
- Shigella flexneri: pepA (Q83P64)
- Shigella flexneri serotype 5b (strain 8401): pepA (Q0SXK0)
- Shigella sonnei (strain Ss046): pepA (Q3YU89)
- Sinorhizobium fredii (strain NBRC 101917 / NGR234): pepA (C3M9C8)
- Sinorhizobium medicae (strain WSM419) (Ensifer medicae): pepA (A6U7J2)
- Sodalis glossinidius (strain morsitans): pepA (Q2NR41)
- Solibacter usitatus (strain Ellin6076): pepA (Q029J4)
- Staphylococcus carnosus (strain TM300): pepA (B9DIX2)
- Stenotrophomonas maltophilia (strain K279a): pepA (B2FMS4)
- Stenotrophomonas maltophilia (strain R551-3): pepA (B4SJ73)
- Streptomyces avermitilis (strain ATCC 31267 / DSM 46492 / JCM 5070 / NBRC 14893 / NCIMB 12804 / NRRL 8165 / MA-4680): pepA (Q82AN2)
- Streptomyces coelicolor (strain ATCC BAA-471 / A3(2) / M145): pepA (Q9S2Q7)
- Streptomyces griseus subsp. griseus (strain JCM 4626 / CBS 651.72 / NBRC 13350 / KCC S-0626 / ISP 5235): pepA (B1VZN5)
- Stutzerimonas stutzeri (strain A1501) (Pseudomonas stutzeri): pepA (A4VNZ7)
- Sulfurihydrogenibium sp. (strain YO3AOP1): pepA (B2V6F5)
- Symbiobacterium thermophilum (strain DSM 24528 / JCM 14929 / IAM 14863 / T): pepA (Q67NI4)
- Synechococcus elongatus (strain ATCC 33912 / PCC 7942 / FACHB-805) (Anacystis nidulans R2): pepA (O06865)
- Synechococcus sp. (strain ATCC 27144 / PCC 6301 / SAUG 1402/1) (Anacystis nidulans): pepA (Q5N569)
- Synechococcus sp. (strain CC9311): pepA (Q0I816)
- Synechococcus sp. (strain CC9605): pepA (Q3AHT4)
- Synechococcus sp. (strain CC9902): pepA (Q3AZE8)
- Synechococcus sp. (strain JA-2-3B'a(2-13)) (Cyanobacteria bacterium Yellowstone B-Prime): pepA (Q2JKL5)
- Synechococcus sp. (strain JA-3-3Ab) (Cyanobacteria bacterium Yellowstone A-Prime): pepA (Q2JRU4)
- Synechococcus sp. (strain RCC307): pepA (A5GV03)
- Synechococcus sp. (strain WH7803): pepA (A5GN62)
- Synechocystis sp. (strain ATCC 27184 / PCC 6803 / Kazusa): pepA (P73971)
- Syntrophobacter fumaroxidans (strain DSM 10017 / MPOB): pepA (A0LK12)
- Syntrophotalea carbinolica (strain DSM 2380 / NBRC 103641 / GraBd1) (Pelobacter carbinolicus): pepA (Q3A831)
- Teredinibacter turnerae (strain ATCC 39867 / T7901): pepA (C5BMG6)
- Thermosynechococcus vestitus (strain NIES-2133 / IAM M-273 / BP-1): pepA (Q8DI46)
- Thioalkalivibrio sulfidiphilus (strain HL-EbGR7): pepA (B8GTX6)
- Tolumonas auensis (strain DSM 9187 / NBRC 110442 / TA 4): pepA (C4LA51)
- Treponema denticola (strain ATCC 35405 / DSM 14222 / CIP 103919 / JCM 8153 / KCTC 15104): pepA (Q73QZ3)
- Trichodesmium erythraeum (strain IMS101): pepA (Q11A96)
- Trichormus variabilis (strain ATCC 29413 / PCC 7937) (Anabaena variabilis): pepA (Q3M9J6)
- Tropheryma whipplei (strain TW08/27) (Whipple's bacillus): pepA (Q83I32)
- Tropheryma whipplei (strain Twist) (Whipple's bacillus): pepA (Q83G32)
- Variovorax paradoxus (strain S110): pepA (C5CLU5)
- Verminephrobacter eiseniae (strain EF01-2): pepA (A1WSK3)
- Vesicomyosocius okutanii subsp. Calyptogena okutanii (strain HA): pepA (A5CXK2)
- Vibrio campbellii (strain ATCC BAA-1116): pepA (A7MSE5)
- Vibrio cholerae serotype O1 (strain ATCC 39315 / El Tor Inaba N16961): pepA (P0C6E1)
- Vibrio cholerae serotype O1 (strain ATCC 39541 / Classical Ogawa 395 / O395): pepA (A5F5D8)
- Vibrio cholerae serotype O1 (strain M66-2): pepA (C3LR42)
- Vibrio parahaemolyticus serotype O3:K6 (strain RIMD 2210633): pepA (Q87LG8)
- Vibrio proteolyticus (Aeromonas proteolytica): Q01693
- Vibrio vulnificus (strain CMCP6): pepA (Q8DCE5)
- Vibrio vulnificus (strain YJ016): pepA (Q7MHG4)
- Wigglesworthia glossinidia brevipalpis: pepA (Q8D295)
- Wolbachia pipientis wMel: pepA (Q73IU2)
- Wolinella succinogenes (strain ATCC 29543 / DSM 1740 / CCUG 13145 / JCM 31913 / LMG 7466 / NCTC 11488 / FDC 602W) (Vibrio succinogenes): pepA (Q7M8W6)
- Xanthobacter versatilis: pepA (A7IFB7)
- Xanthomonas campestris pv. campestris (strain 8004): pepA (Q4UQP6)
- Xanthomonas campestris pv. campestris (strain ATCC 33913 / DSM 3586 / NCPPB 528 / LMG 568 / P 25): pepA (Q8PCR4)
- Xanthomonas campestris pv. campestris (strain B100): pepA (B0RVI0)
- Xanthomonas citri pv. citri (strain 306): pepA (Q8PGR0)
- Xanthomonas euvesicatoria pv. vesicatoria (strain 85-10) (Xanthomonas campestris pv. vesicatoria): pepA (Q3BPA1)
- Xanthomonas oryzae pv. oryzae (strain KACC10331 / KXO85): pepA (Q5H4N2)
- Xanthomonas oryzae pv. oryzae (strain MAFF 311018): pepA (Q2P7G2)
- Xanthomonas oryzae pv. oryzae (strain PXO99A): pepA (B2SPE7)
- Xylella fastidiosa (strain 9a5c): pepA (Q9PH08)
- Xylella fastidiosa (strain M12): pepA (B0U1L5)
- Xylella fastidiosa (strain M23): pepA (B2I6L3)
- Xylella fastidiosa (strain Temecula1 / ATCC 700964): pepA (Q87F32)
- Yersinia enterocolitica serotype O:8 / biotype 1B (strain NCTC 13174 / 8081): pepA (A1JJ31)
- Yersinia pestis: pepA (Q8ZBH3)
- Yersinia pestis (strain Pestoides F): pepA (A4TQP6)
- Yersinia pestis bv. Antiqua (strain Angola): pepA (A9R5F5)
- Yersinia pestis bv. Antiqua (strain Antiqua): pepA (Q1C3R8)
- Yersinia pestis bv. Antiqua (strain Nepal516): pepA (Q1CM01)
- Yersinia pseudotuberculosis serotype I (strain IP32953): pepA (Q66F09)
- Yersinia pseudotuberculosis serotype IB (strain PB1/+): pepA (B2K3E9)
- Yersinia pseudotuberculosis serotype O:1b (strain IP 31758): pepA (A7FML9)
- Yersinia pseudotuberculosis serotype O:3 (strain YPIII): pepA (B1JLS9)
